Protein: Cry1 (cryptochrome circadian regulator 1)
Species: Mus musculus
Database: PhosphoSitePlus regulatory sites
Protein type: DNA-binding; Lyase; Transcription, coactivator/corepressor
UniProt: P97784

Modified sites with a known effect (5):
- S71 phosphorylation: ANLRKLNsRLFVIRG | domain DNA_photolyase | function: protein degradation; molecular association, regulation | protein binding: PER2 (disrupted); FBXL3 (induced) | note: contributes to changes in voluntary activity levels | PMID 19833968; 31258021
- K107 ubiquitylation: YDSEPFGkERDAAIK | domain DNA_photolyase | function: protein stabilization; molecular association, regulation | PMID 23452856
- S280 phosphorylation: YKKVKKNsSPPLSLY | function: protein degradation; molecular association, regulation | protein binding: PER2 (induced); FBXL3 (induced) | PMID 19833968
- K585 ubiquitylation: GTGLSSGkRPSQEED | function: protein degradation; ubiquitination | PMID 26431207
- S588 phosphorylation: LSSGKRPsQEEDAQS | function: protein stabilization | note: lengthened circadian periods | PMID 24158435
